MNXR109996: reaction in the MetaNetX namespace

Reaction: UDP (MNXM1102130) + nLc6Cer (MNXM4137) = nLc5Cer (MNXM735537) + UDP-D-galactose (MNXM741191)
Not balanced or not checked.
EC numbers: 2.4.1.-

The same reaction in each source database:
- KEGG R06033: UDP-D-galactose + nLc5Cer <=> UDP + nLc6Cer
